One subsystem of Curated model of A. baumannii AB0057 (BioModels MODEL2406250011), a genome-scale metabolic model of Acinetobacter baumannii AB0057: 15 reactions and 29 genes.

1. 2-hydroxyglutaryl-CoA dehydratase
   2-hydroxyglutaryl-CoA -> Glutaconoyl-CoA + H2O  (cytoplasm)
   Genes: g.1744.peg.724

2. Acetyl-CoA:acetoacetyl-CoA transferase, reversible, EC 2.8.3.8
   Acetoacetyl-CoA + acetate <-> acetoacetate + Acetyl-CoA  (cytoplasm)
   Genes: g.1744.peg.1049 and g.1744.peg.1053

3. 3-HYDROXYBUTYRATE-DEHYDROGENASE-RXN, EC 1.1.1.30
   (R)-3-hydroxybutyrate + NAD+ <-> acetoacetate + H+ + NADH  (cytoplasm)
   Genes: g.1744.peg.1818
   Rhea 20521, 20522; KEGG R01361; MetaNetX MNXR96232

4. acetoin dehydrogenase complex, EC 2.3.1.190
   (R)-Acetoin + CoA + NAD+ <-> acetaldehyde + Acetyl-CoA + H+ + NADH  (cytoplasm)
   Genes: g.1744.peg.782 and g.1744.peg.254 and g.1744.peg.80 and g.1744.peg.392

5. Acetyl-CoA:butyrate-CoA transferase, reversible, EC 2.8.3.8
   acetate + Butanoyl-CoA <-> Acetyl-CoA + butyrate  (cytoplasm)
   Genes: g.1744.peg.1049 and g.1744.peg.1053

6. Acyl-CoA dehydrogenase (hexanoyl-CoA), EC 1.3.8.1, 1.3.1.44
   H+ + trans-Hex-2-enoyl-CoA + NADH <-> Hexanoyl-CoA (n-C6:0CoA) + NAD+  (cytoplasm)
   Genes: g.1744.peg.411 or g.1744.peg.1719 or g.1744.peg.2159
   MetaNetX MNXR95308

7. R R butanediol dehydrogenase, EC 1.1.1.4
   R R 2 3 Butanediol + NAD+ <-> (R)-Acetoin + H+ + NADH  (cytoplasm)
   Genes: g.1744.peg.633

8. glutaryl-CoA dehydrogenase, EC 1.3.8.6
   FAD + glutaryl-CoA(5-) + H+ -> crotonoyl-CoA(4-) + CO2 + FADH2  (cytoplasm)
   Genes: g.1744.peg.3010

9. Acyl-CoA dehydrogenase (butanoyl-CoA), EC 1.3.8.1, 1.3.1.44, 1.3.1.9, 1.3.99.2
   crotonoyl-CoA(4-) + H+ + NADH <-> Butanoyl-CoA + NAD+  (cytoplasm)
   Genes: g.1744.peg.411 or g.1744.peg.1719 or g.1744.peg.2159 or g.1744.peg.1633 or g.1744.peg.10 or g.1744.peg.388 or g.1744.peg.2944 or g.1744.peg.641 or g.1744.peg.219 or g.1744.peg.423 or g.1744.peg.1096
   KEGG R01171; MetaNetX MNXR95305

10. acyl-CoA dehydrogenase (butanoyl-CoA)
   Butanoyl-CoA + FAD -> crotonoyl-CoA(4-) + FADH2  (cytoplasm)
   Genes: g.1744.peg.750

11. Hydroxymethylglutaryl-CoA lyase, EC 4.1.3.4
   Hydroxymethylglutaryl-CoA -> acetoacetate + Acetyl-CoA  (cytoplasm)
   Genes: g.1744.peg.170 or g.1744.peg.193
   MetaNetX MNXR100662

12. Malate decarboxylating oxidoreductase (decarboxylating), EC 1.1.1.83
   D-Malate + NAD+ -> CO2 + NADH + pyruvate  (cytoplasm)
   Genes: g.1744.peg.3503 and g.1744.peg.3503
   Rhea 18365, 18366; KEGG R00215; MetaNetX MNXR101339

13. acetoacetyl-CoA reductase reversible
   Acetoacetyl-CoA + H+ + NADPH -> (S)-3-hydroxybutanoyl-CoA(4-) + NADP+  (cytoplasm)
   Genes: g.1744.peg.350 or g.1744.peg.350

14. (S)-3-Hydroxybutanoyl-coa[c] 3-epimerase, EC 5.1.2.3
   (S)-3-hydroxybutanoyl-CoA(4-) <-> (R)-3-hydroxybutanoyl-CoA(4-)  (cytoplasm)
   Genes: g.1744.peg.2859 or g.1744.peg.3127 or g.1744.peg.3127 or g.1744.peg.2859

15. (S,S)-Butane-2,3-diol:NAD+ oxidoreductase, EC 1.1.1.76
   (S,S)-2,3-Butanediol + NAD+ <-> (S)-Acetoin + H+ + NADH  (cytoplasm)
   Genes: g.1744.peg.633 or g.1744.peg.518

Genes: g.1744.peg.724, g.1744.peg.2859, g.1744.peg.3127, g.1744.peg.1049, g.1744.peg.1053, g.1744.peg.411, g.1744.peg.1719, g.1744.peg.2159, g.1744.peg.1633, g.1744.peg.10, g.1744.peg.388, g.1744.peg.2944, g.1744.peg.641, g.1744.peg.219, g.1744.peg.423, g.1744.peg.1096, g.1744.peg.750, g.1744.peg.782, g.1744.peg.254, g.1744.peg.80, g.1744.peg.392, g.1744.peg.1818, g.1744.peg.633, g.1744.peg.3010, g.1744.peg.170, g.1744.peg.193, g.1744.peg.3503, g.1744.peg.350, g.1744.peg.518

Subsystem: Butanoate metabolism